Relations of Homo sapiens MRPL33 in Comparative Toxicogenomics Database, through Pathway Commons
Gene-to-gene relations here were derived automatically, often by joining two papers through a shared chemical. They need not mean that one gene acts on the other.

MRPL33 has its expression controlled by INS [PMID 28628672].
MRPL33 has its state changed by AQP7 [PMID 11972053, 32406909]; AQP9 [PMID 11972053, 19341753, 32406909]; AS3MT [PMID 28537708, 32406909]; CTSL [PMID 23968587, 32406909]; GSTO1 [PMID 16930657, 32406909]; PNP [PMID 12928150, 19248796, 32406909]; SLCO1B1 [PMID 16479312, 32406909].
MRPL33 is affected by (-)-epigallocatechin 3-gallate [PMID 22079256]; 17beta-estradiol [PMID 23019147]; 2-methylcholine [PMID 21179406]; 3-isobutyl-1-methyl-7H-xanthine [PMID 28628672]; 4,4'-sulfonyldiphenol [PMID 28628672]; CGP 52608 [PMID 28238834]; Lactic Acid [PMID 30851411]; N(alpha)-methyl-L-tryptophan [PMID 31054353]; Phosphorus [PMID 17715259]; Resveratrol [PMID 23557933]; acrylamide [PMID 32763439]; aflatoxin B1 [PMID 30157460]; arsenite(3-) [PMID 32406909]; benzo[a]pyrene [PMID 27901495]; bisphenol A [PMID 29275510, 30903817, 33376534]; bisphenol F [PMID 28628672]; copper(II) sulfate [PMID 19549813]; crocidolite asbestos [PMID 29523930]; cyclosporin A [PMID 25562108]; daidzein [PMID 27424125]; daidzein 7-O-beta-D-glucoside [PMID 27424125]; dexamethasone [PMID 28628672]; dicrotophos [PMID 28302478]; genistein [PMID 27424125]; genistein 7-O-beta-D-glucoside [PMID 27424125].
MRPL33 is affected by glycitein [PMID 27424125]; glycitin [PMID 27424125]; indometacin [PMID 28628672]; isotretinoin [PMID 20436886]; lipopolysaccharide [PMID 31059760]; menadione [PMID 20044591]; ozone [PMID 35430440]; paracetamol [PMID 31059760]; paricalcitol [PMID 17715259]; potassium chromate [PMID 22079256]; raloxifene hydrochloride [PMID 14699072]; sodium arsenite [PMID 29319823]; tamoxifen [PMID 14699072]; valproic acid [PMID 17292431, 25979313].
MRPL33 is in a complex with G3BP1; RORA.